Ortholog: serine/threonine-protein kinase TNNI3K
KEGG ortholog K17535
Symbol: TNNI3K
EC: 2.7.11.1

Diseases
- Cardiac conduction disease with or without dilated cardiomyopathy (H02125)

Functional classification
- KEGG Orthology (KO) > Brite Hierarchies > Protein families: metabolism > Protein kinases
- Enzymes > 2. Transferases > 2.7  Transferring phosphorus-containing groups > 2.7.11  Protein-serine/threonine kinases > 2.7.11.1  non-specific serine/threonine protein kinase
- Protein kinases > Serine/threonine kinases: TKL group > MLK family

Genes in model organisms
- Homo sapiens (human): FPGT-TNNI3K, TNNI3K
- Mus musculus (house mouse): Tnni3k
- Caenorhabditis elegans (nematode): sel-15
- Rattus norvegicus (rat): Tnni3k
- Danio rerio (zebrafish): tnni3k

References
- Lai ZF et al. Overexpression of TNNI3K, a cardiac-specific MAP kinase, promotes P19CL6-derived cardiac myogenesis and prevents myocardial infarction-induced injury. Am J Physiol Heart Circ Physiol 295:H708-16 (2008) doi:10.1152/ajpheart.00252.2008
